Summary of the AMPK and mTOR signaling pathways
Cordycepin Inhibits Protein Synthesis and Cell Adhesion through Effects on Signal Transduction. Ying Ying Wong, et al. J Biol Chem. 2010 Jan 22;285(4):2610-2621. PMC2807318, F8

Summary of the AMPK and mTOR signaling pathways. Phosphatidylinositol 3 kinase (PI3K) is activated when growth factors bind to their receptors. Phosphatidylinositol bisphosphate (PIP2) is converted by PI3K into phosphatidylinositol trisphosphate (PIP3). This leads to activation of phosphoinositide-dependent protein kinase-1 (PDK1). PDK1 phosphorylates Akt1 to partially activate it and prime it for further activation. Full activation is dependent on an additional phosphorylation of Akt1by mTORC2, a complex that includes the kinase, mammalian target of rapamycin (mTOR) and the regulatory subunit Rictor. Akt1 phosphorylates and activates the mTORC1 complex that contains mTOR and the regulatory subunit Raptor. mTORC1 phosphorylates the translation repressor 4EBP and inactivates it. AMPK is known to inhibit mTORC1 activation at multiple levels. More detail can be found in Refs. , . We propose that cordycepin activates AMPK by an unknown mechanism and that active AMPK somehow also inhibits mTORC2 activity (interactions shown in red), leading to a double block of the mTOR signaling pathway.

Candidate Homo sapiens genes, from OCR of the figure and alias matching: RICTOR, PDK1, MTOR
Candidate Mus musculus genes, from OCR of the figure and alias matching: Rictor, Pdk1, Mtor, tor
